guanine deaminase
EC 3.5.4.3
Class: Hydrolases > Acting on carbon-nitrogen bonds, other than peptide bonds > In cyclic amidines
Systematic name: guanine aminohydrolase
Also called: guanase; guanine aminase; GAH

Reaction:
* guanine + H2O = xanthine + NH3

Reactions in KEGG:
* Guanine + H2O <=> Xanthine + Ammonia (R01676)

Substrates:
* guanine; H2O

Products:
* xanthine; NH3

Pathways:
* Purine metabolism (map00230)
* Metabolic pathways (map01100)

Orthologs:
* guanine deaminase (guaD, GDA, K01487): human GDA; budding yeast GUD1; E. coli guaD

History:
* EC 3.5.4.3 created 1961

References:
* Hitchings GH and Falco EA. The Identification of Guanine in Extracts of Girella Nigricans: The Specificity of Guanase. Proc Natl Acad Sci U S A 30:294-7 (1944) PMID:16578130
* KALCKAR HM. Differential spectrophotometry of purine compounds by means of specific enzymes;  studies of the enzymes of purine metabolism. J Biol Chem 167:461-75 (1947) PMID:20285041
* RABINOWITZ JC and BARKER HA. Purine fermentation by Clostridium cylindrosporum.  II.  Purine transformations. J Biol Chem 218:161-73 (1956) PMID:13278325
